indole-3-acetate inactivation VII

Organisms with evidence: Citrus sinensis
Source: PlantCyc 17.0

Steps:
1. (indol-3-yl)acetate + H2O + an oxidized electron carrier => 2-oxoindole-3-acetate + a reduced two electron carrier (RXN-3181)
   enzyme: indole-3-acetic acid oxidase [Zea mays], gene not recorded
2. 2-oxoindole-3-acetate => 2-(3-hydroxy-2-oxo-1H-indol-3-yl)acetate (RXN-9130)
   no enzyme is linked to this step in the database
3. a glucosylated D-glucose acceptor + 2-(3-hydroxy-2-oxo-1H-indol-3-yl)acetate => dioxindole-3-acetyl-3-O-beta-glucose + a non glucosylated D-glucose acceptor (RXN-9131)
   no enzyme is linked to this step in the database
4. (indol-3-yl)acetate + L-aspartate + ATP => H+ + (indol-3-yl)acetyl-L-aspartate + AMP + pyrophosphate (EC 6.3; RXN-2946)
   enzyme: indole-3-acetyl-aspartate synthetase [Arabidopsis thaliana], encoded by AT1G28130; evidence: PMID 15659623. Note: By conjugating amino acids to the potent phytohormone, indole-3-acetic acid (IAA), this enzyme helps to reduce the level of free auxin available in cells. GH3.17 can use a wide variety of amino acids as substrates in vitro, but the exact reactions catalyzed by this enzyme in vivo remain unknown.
   enzyme: indole-3-acetyl-aspartate synthetase [Arabidopsis thaliana], encoded by AT2G23170; evidence: PMID 15659623. Note: By conjugating amino acids to the potent phytohormone, indole-3-acetic acid (IAA), this enzyme helps to reduce the level of free auxin available in cells. GH3.2 can use a wide variety of amino acids as substrates and it can also act on indole-3-butyric acid in vitro, but the exact reactions catalyzed by this enzyme in vivo remain unknown.
   enzyme: indole-3-acetyl-aspartate synthetase [Arabidopsis thaliana], encoded by AT4G27260; evidence: PMID 15659623. Note: By conjugating amino acids to the potent phytohormone, indole-3-acetic acid (IAA), this enzyme helps to reduce the level of free auxin available in cells. GH3.5 can use a wide variety of amino acids as substrates and it can also act on indole-3-butyric acid in vitro, but the exact reactions catalyzed by this enzyme in vivo remain unknown.
   enzyme: indole-3-acetyl-aspartate synthetase [Arabidopsis thaliana], encoded by AT5G54510; evidence: PMID 15659623. Note: By conjugating amino acids to the potent phytohormone, indole-3-acetic acid (IAA), this enzyme helps to reduce the level of free auxin available in cells. GH3.6 can use a wide variety of amino acids as substrates and it can also act on indole-3-butyric acid in vitro, but the exact reactions catalyzed by this enzyme in vivo remain unknown.
   enzyme: indole-3-acetyl-aspatate synthetase [Arabidopsis thaliana], encoded by AT1G59500; evidence: PMID 15659623. Note: By conjugating amino acids to the potent phytohormone, indole-3-acetic acid (IAA), this enzyme helps to reduce the level of free auxin available in cells. GH3.4 can use a wide variety of amino acids as substrates and it can also act on indole-3-butyric acid in vitro, but the exact reactions catalyzed by this enzyme in vivo remain unknown.
   enzyme: indole-3-acetyl-asparate synthetase [Arabidopsis thaliana], encoded by AT4G37390; evidence: PMID 15659623. Note: By conjugating amino acids to the potent phytohormone, indole-3-acetic acid (IAA), this enzyme helps to reduce the level of free auxin available in cells. GH3.2 can use a wide variety of amino acids as substrates and it can also act on indole-3-butyric acid in vitro, but the exact reactions catalyzed by this enzyme in vivo remain unknown.
5. (indol-3-yl)acetyl-L-aspartate => (2-oxindol-3-yl)acetyl-L-aspartate (RXN-3184)
   no enzyme is linked to this step in the database

Genes (6): AT1G28130, AT2G23170, AT4G27260, AT5G54510, AT1G59500, AT4G37390

Identifier: PWY-5811
Pathway class: Indole-3-acetate Inactivation
Expected taxonomic range: Embryophyta
References: PMID 11382233, 15749753

Summary:
IAA (indole-3-acetic acid), one of the most common active forms of the phytohormone auxin, is often present in conjugated forms. Free IAA is involved in regulating many aspects of plant growth from embryogenesis to root and shoot development and reproduction. Meanwhile, conjugated forms of auxin play varied roles: some still have biological activity, others serve as inactive storage forms, and some appear to be permanently inactivated [PMID 15749753]. When various forms of auxin are applied to the ~1 mm-thick colored epicarp (flavedo) of oranges (Citrus sinensis) they can have differential impacts on the coloration and longevity of the fruit. This is likely due to the different levels of metabolism that these auxins undergo in oranges (see refs in [PMID 11382233]). Radiotracer studies demonstrate the existence of at least two pathways for IAA metabolism in the intact flavedo of orange [PMID 11382233]. First, IAA can be used to generate OxIAA-Asp through a series of reactions found in several other plants, including Arabidopsis (indole-3-acetate inactivation IV), poplar (indole-3-acetate inactivation II), and beans (indole-3-acetate inactivation III). Second, a novel compound, dioxindole-3-acetyl-3-O-hexose is also formed. Glucose is the most likely hexose present in this compound in orange, but, galactose, mannose, and lactose cannot be excluded based on the nature of the identification techniques [PMID 11382233]. Feeding experiments using radiolabeled immediate precursors support all of the reactions depicted in this pathway, but no enzymes involved have been identified in oranges [PMID 11382233]. A quantitative comparison suggests that in green fruit, during the first 48 hours after treatment with radiolabeled IAA, approximately 50-60% of the IAA is shunted towards the OxIAA branch of the pathway, 10-25% is utilized in the IAA-Asp pathway, and the remaining 5-10% is involved in the formation of an uncharacterized metabolite [PMID 11382233]. Though the biological activity of the intermediate and end products of this pathway are not characterized in orange, similar oxidized and Asp-conjugated forms of IAA appear to be inactive in other plant species (rev in [PMID 15749753]).
